Reaction: ATP + Ribostamycin sulfate <-> ADP + Ribostamycin phosphate (SABIO-RK)

Enterococcus faecalis: Phosphotransferases with an alcohol group as acceptor (EC 2.7.1), aacA-aphD (P0A0C2). Source: Prodigious substrate specificity of AAC(6')-APH(2''), an aminoglycoside antibiotic resistance determinant in enterococci and staphylococci (PMID 10021417).
  Ribostamycin sulfate + ATP => ADP + Ribostamycin phosphate; rate law Substrate inhibition; recombinant; pH 8; concentration(unknown compound) 0.02 mg/ml, kcat/Km(Ribostamycin sulfate) 3.71e+05 M^-1 s^-1, concentration(ATP) 0.001 M, kcat 0.25 ± 0.04 s^-1, Km(Ribostamycin sulfate) 2e-06 ± 8e-07 M, Ki(Ribostamycin sulfate) 0.000176 ± 0.000108 M